Organism: Pasteurella multocida (strain Pm70)

Sub-pathway: 2-oxobutanoate from L-threonine
Step 1 of 1: L-threonine dehydratase biosynthetic IlvA, gene ilvA (PM1624), UniProt Q9CKJ2, EC 4.3.1.19
  L-threonine = 2-oxobutanoate + NH4(+) [RHEA:22108]
  Cofactors: pyridoxal 5'-phosphate
  Function: Catalyzes the anaerobic formation of alpha-ketobutyrate and ammonia from threonine in a two-step reaction. The first step involved a dehydration of threonine and a production of enamine intermediates (aminocrotonate), which tautomerizes to its imine form (iminobutyrate). Both intermediates are unstable and short-lived. The second step is the nonenzymatic hydrolysis of the enamine/imine intermediates to form 2-ketobutyrate and free ammonia. In the low water environment of the cell, the second step is accelerated by RidA (By similarity).

Sub-pathway: L-isoleucine from 2-oxobutanoate
Step 2 of 4: Ketol-acid reductoisomerase (NADP(+)), gene ilvC (PM1284), UniProt Q9CLF1, EC 1.1.1.86
  (2R)-2,3-dihydroxy-3-methylbutanoate + NADP(+) = (2S)-2-acetolactate + NADPH + H(+) [RHEA:22068]
  (2R,3R)-2,3-dihydroxy-3-methylpentanoate + NADP(+) = (S)-2-ethyl-2-hydroxy-3-oxobutanoate + NADPH + H(+) [RHEA:13493]
  Cofactors: Mg(2+)
  Function: Involved in the biosynthesis of branched-chain amino acids (BCAA). Catalyzes an alkyl-migration followed by a ketol-acid reduction of (S)-2-acetolactate (S2AL) to yield (R)-2,3-dihydroxy-isovalerate. In the isomerase reaction, S2AL is rearranged via a Mg-dependent methyl migration to produce 3-hydroxy-3-methyl-2-ketobutyrate (HMKB). In the reductase reaction, this 2-ketoacid undergoes a metal-dependent reduction by NADPH to yield (R)-2,3-dihydroxy-isovalerate.
  Evidence for the pathway: by sequence model
Step 3 of 4: Dihydroxy-acid dehydratase, gene ilvD (PM1625), UniProt P57957, EC 4.2.1.9
  (2R)-2,3-dihydroxy-3-methylbutanoate => 3-methyl-2-oxobutanoate + H2O [RHEA:24809]
  (2R,3R)-2,3-dihydroxy-3-methylpentanoate => (S)-3-methyl-2-oxopentanoate + H2O [RHEA:27694]
  Cofactors: [2Fe-2S] cluster, Mg(2+)
  Function: Functions in the biosynthesis of branched-chain amino acids. Catalyzes the dehydration of (2R,3R)-2,3-dihydroxy-3-methylpentanoate (2,3-dihydroxy-3-methylvalerate) into 2-oxo-3-methylpentanoate (2-oxo-3-methylvalerate) and of (2R)-2,3-dihydroxy-3-methylbutanoate (2,3-dihydroxyisovalerate) into 2-oxo-3-methylbutanoate (2-oxoisovalerate), the penultimate precursor to L-isoleucine and L-valine, respectively.
  Evidence for the pathway: by sequence model

Pathway: L-isoleucine biosynthesis (amino-acid biosynthesis) in Pasteurella multocida (strain Pm70).
